Action of cationic antitumor peptides
Current scenario of peptide-based drugs: the key roles of cationic antitumor and antiviral peptides. Kelly C. L. Mulder, et al. Front Microbiol. 2013;4:321. PMC3813893, Figure 1

Mechanisms of action of cationic antitumor peptides. (1) Modification of the lysosome membrane leading to an acidification of the intracellular environment and cell death. (2) Amplification of the proteasome activity. (3) Induction of mitochondrial pathway of apoptosis by either the cytochrome c release into the cytoplasm or activation of the caspase cascade. (4) Pore formation by the carpet model. (5) Increase of the influx of Ca2+. (6) Formation of pore by either the toroidal or the barrel-stave models. (7) Activation of an immune modulatory pathway by induction of NK and IFN. (8) Inhibition of genes involved in DNA replication. (9) Arrest of cell cycle G0, G1, or S phases. Lfcin, lactoferrcin; BMAP, bovine myeloid antimicrobial peptide; Cr-AMP, Chlorella pyrenoidosa antitumor polypeptide.

Automatic matches of the figure's words to Homo sapiens gene names (unchecked): GJA8, CASP14, CASP12, IFNA1, CASP9, CASP10, CASP8, CASP5, CASP7, CASP2, CASP4, CASP1, CASP6, CAMP, CASP3
